STOML2 (Homo sapiens): relations recorded in PhosphoSitePlus

STOML2 has its phosphorylation controlled by PRKCZ [PMID 21791414, 24676687, 27251275].